Role of TRAF6 in RANK Signal Transduction Pathway
TRAF6 Activation in Multiple Myeloma: A Potential Therapeutic Target. Hong Liu, et al. Clin Lymphoma Myeloma Leuk. ;12(3):155-163. PMC3799862, F5

Role of TRAF6 in RANK Signal Transduction Pathway. Receptor Activator of NF-κB (RANK) Signaling is the Main Signal Pathway Associated With Osteolytic Bone Disease (OBD) In Multiple Myeloma (MM). TRAF6 is Critical in Regulation of RANK-Signaling Events. The N-Terminal Zinc-Binding Domain of Tumor Necrosis Factor Receptor–Associated Factor (TRAF)6, Especially the Really Interesting New Gene (RING) Domain, Appears to Mediate These Downstream Signaling Pathways. Receptor Activator of NF-κB Ligand (RANKL) Stimulates the Lys63-Linked Polyubiquitination of TRAF6 in the Presence of the Dimeric E2 Enzyme Consisting Of Ubiquitin-Conjugating Enzyme 13 (Ubcl3) and Ubiquitin-Conjugating Enzyme Variant (UevlA). The Lys63-Linked Polyubiquitin Chain on TRAF6 Recruits Transforming Growth Factor-β–Activated Protein Kinase 1-Binding Protein (TAB) to the Complex, which Results in the Autoactivation of TGF-β–Activated Kinase 1 (TAK1) by an Unknown Mechanism. Subsequently, TAK1 Activates Downstream Kinases to Activate the Transcription Factors NF-κB and AP-1 (Consisting of c-Fos and c-jun). TRAF6 also Mobilizes Intracellular Calcium to Activate Calcineurin, Causing the Dephosphorylation of Nuclear Factor of Activated T Cells Cytoplasmic 1 (NFATcl) and its Translocation Into the Nucleus, where, in Concert with NF-κB and AP-1, it Leads to the Promotion of the Expression of Key Genes Associated With Osteoclast Differentiation. RANKL Also Stimulates the Src Kinase Pathway (PI3K/Akt) Through TRAF6 to Initiate Cytoskeleton Rearrangements and Actin ring Formation for the Bone-Resorbing Activity of the Osteoclast and Induces Antiapoptosis Activity of MM Cells. AKT also Plays a Key Role in the Phosphorylation of the IκB Kinase (IKK) Complex to Activate NF-κB.,,,–,

Possible Homo sapiens genes, matched automatically to the figure's text: TRAF6, MTOR, TRAF5, TRAF2, TRAF3, TAB2, TAB3, TAB1, NFATC1
